Electron transport/ other

Organism: Bacillus subtilis 168
Source: SubtiWiki functional category

Genes and their functions:
- cypC (BSU_02100): biosynthesis of beta-hydroxy fatty acid for lipopeptides
   product: fatty acid beta-hydroxylating cytochrome P450, protection against paraquat stress
   reaction: hydroxylation of a long-chain fatty acid (e.g. myristic acid) at the alpha- and beta-positions using hydrogen peroxide as an oxidant [PMID 12519760]; 1,2-saturated fatty acid + H2O2 => 2-hydroxy fatty acid + H2O (according to UniProt); 2,3-saturated fatty acid + H2O2 => 3-hydroxy fatty acid + H2O (according to UniProt)
   cofactors: heme [PMID 40892117]
- etfA (BSU_28520): fatty acid degradation, calcium carbonate biomineralization
   product: electron transfer flavoprotein (alpha subunit)
   cofactors: FAD (according to UniProt)
- etfB (BSU_28530): fatty acid degradation
   product: electron transfer flavoprotein (beta subunit)
   cofactors: FAD (according to UniProt)
- fatR (BSU_27170): unknown
   product: transcriptional repressor of the fatR-yrhJ operon (TetR family)
   modification: phosphorylated by ptkA on Tyr-45, this results in displacement of FatR from the DNA [PMID 23939619]
- fer (BSU_23040): electron transfer
   product: ferredoxin
   cofactors: Fe-S cluster [PMID 29292548]
- hmp (BSU_13040): resistance to NO
   product: flavohemoglobin
   reaction: NADPH + 2 nitric oxide + 2 O2 => H+ + NADP+ + 2 nitrate (according to UniProt); NADH + 2 nitric oxide + 2 O2 => H+ + NAD+ + 2 nitrate (according to UniProt)
   cofactors: FAD (according to UniProt)
- nfrA (BSU_38110): unknown
   product: FMN-containing NADPH-linked nitro/flavin reductase
   reaction: possesses an NADH oxidase activity that leads to high concentrations of oxygen peroxide and an NAD( ) degrading activity leading to free nicotinamide [PMID 20727352]; FMNH2 + NADP+ => FMN + 2 H+ + NADPH (according to UniProt)
   cofactors: FMN or FAD [PMID 21635694]
- tlp (BSU_18030): unknown
   product: thioredoxin-like protein
   localization: spore core (according to Swiss-Prot)
- trxA (BSU_28500): protection of proteins against oxidative damage
   product: thioredoxin
   reaction: cleavage of CoA moieties from modified proteins [PMID 37107313]
   localization: cytoplasm [PMID 17501922]
   essential: yes
- trxB (BSU_34790): keeps thioredoxin in the reduced state
   product: thioredoxin reductase (NADPH)
   EC: 1.8.1.9
   reaction: Thioredoxin + NADP+ => thioredoxin disulfide +  NADPH [PMID 30855939]
   cofactors: FAD [PMID 30855939]
   localization: cytoplasm (according to Swiss-Prot)
   essential: yes
- ycnD (BSU_03860): delivery of FMN to enzymes
   product: NADPH-FMN oxidoreductase
   reaction: FMNH2 + NADP+ => FMN + 2 H+ + NADPH (according to UniProt); FMNH2 + NAD+ => FMN + 2 H+ + NADH (according to UniProt)
   cofactors: FMN or FAD [PMID 21635694]
- yetO (BSU_07250): fatty acid metabolism
   product: NADPH-cytochrome P450 reductase
   EC: 1.6.2.4
   reaction: oxidation of even- and odd-chain saturated and unsaturated fatty acids to the respective omega-3, omega-2 and omega-1 hydroxylated fatty acids [PMID 15375636]; alkane + O2 + reduced [NADPH—hemoprotein reductase] => primary alcohol + H+ + H2O + oxidized [NADPH—hemoprotein reductase] (according to UniProt); NADPH + 2 oxidized [cytochrome P450] => H+ + NADP+ + 2 reduced [cytochrome P450] (according to UniProt)
   cofactors: FAD (according to UniProt)
   localization: cytoplasm (according to Swiss-Prot)
- yjiB (BSU_12210): oxidation of fatty acids
   product: monooxygenase CYP109B1
   reaction: oxidation of saturated fatty acids (conversion up to 99%) and their methyl and ethyl esters (conversion up to 80%) at subterminal positions with a preference for the carbon atoms C11 and C12 counted from the carboxyl group [PMID 20186410]
- ykuN (BSU_14150): electron transfer
   product: flavodoxin
   cofactors: FMN [PMID 25194416]
- ykuP (BSU_14170): electron transfer
   product: flavodoxin
   cofactors: FMN
- yosR (BSU_20030): unknown
   product: thioredoxin
- yrhJ (BSU_27160): fatty acid metabolism
   product: NADPH-cytochrome P450 reductase
   EC: 1.6.2.4
   reaction: hydroxylates medium-chain fatty acids in subterminal positions [PMID 14741768]; organic molecule + O2 + reduced [NADPH—hemoprotein reductase] => alcohol + H+ + H2O + oxidized [NADPH—hemoprotein reductase] (according to UniProt); NADPH + 2 oxidized [cytochrome P450] => H+ + NADP+ + 2 reduced [cytochrome P450] (according to UniProt)
   localization: cytoplasm (according to UniProt)
- yumC (BSU_32110): redox reactions that involve ferredoxin and flavodoxin
   product: ferredoxin/flavodoxin reductase
   EC: 1.18.1.2
   reaction: H+ + NADP+ + 2 reduced [2Fe-2S]-[ferredoxin] => NADPH + 2 oxidized [2Fe-2S]-[ferredoxin] (according to UniProt)
   cofactors: FAD [PMID 20878669]
   modification: active site Cys85 is S-bacillithiolated by NaOCl stress in B. subtilis and other Bacillus species PubMed
   essential: yes

Parent categories: Metabolism > Electron transport and ATP synthesis
